Type: synthetic organic

Targets:
1. Fatty acid amide hydrolase [FAAH] (inhibitor, inhibition, selective; pIC50 8.9; human; PMID 24900385)
2. Fatty acid amide hydrolase [Faah] (inhibitor, inhibition; pIC50 7.5; rat; PMID 24900385)

Ligand: JNJ40355003